ursolate biosynthesis

Source: MetaCyc pathway diagram

Processes:
1. α-amyrin + NADPH + O2 + H+ => NADP+ + uvaol + H2O
2. NADPH + H+ + O2 + uvaol => NADP+ + 2 H2O + ursolic aldehyde
3. NADPH + ursolic aldehyde + O2 + H+ => ursolate + H2O + NADP+

Identifier: PWY-7068
